Pdk3 (MGI:MGI:2384308)
GO-CAM causal activity model. Organism: Mus musculus.

Other statements:
- Pdk3 (located in mitochondrion (part of brain)) [PMID 14651853]
- Pdk3 (located in mitochondrion (part of liver)) [PMID 14651853]
- Pdk3 (located in mitochondrion (part of metanephros)) [PMID 14651853]
- Pdk3 (located in mitochondrion) [PMID 18614015]